Pathway figure: Synthetic pathway to obtain the key selenosugar intermediate 131a
Paper: Sweet Selenium: Synthesis and Properties of Selenium-Containing Sugars and Derivatives. Francesca Mangiavacchi, et al. Pharmaceuticals (Basel). 2020 Sep;13(9):211. PMC7558951, Scheme 22
Automatic matches of the figure's words to Homo sapiens gene names (unchecked): RPL29, RPL32
